4-(2-bromo-6-pyrrolidin-1-ylpyridine-4-sulfonyl)phenylamine
organism not stated, Comparative Toxicogenomics Database, MeSH C473484

Interactions in context:
- 4-(2-bromo-6-pyrrolidin-1-ylpyridine-4-sulfonyl)phenylamine binds to and results in decreased activity of HTR6 protein (PMID 14610520)
